BLVRB
Organism: Homo sapiens

Complexes listed under this subunit:
BLVRB x2 [PDB; PDB:7erb, PDB:7erd, PDB:7er7, PDB:7er9, PDB:7era, PDB:8k4k, PDB:7er8, PDB:9c18]